Extrinsic function of the PD-1/PD-L1 signaling axis in cancer
The Extrinsic and Intrinsic Roles of PD-L1 and Its Receptor PD-1: Implications for Immunotherapy Treatment. Katie Hudson, et al. Front Immunol. 2020;11:568931. PMC7609400, F2

The extrinsic function of the PD-1/PD-L1 signaling axis in cancer. T cells play an important role in modulating immune responses against tumor cells, but tumors can exhibit immune inhibitory mechanisms like overexpressing PD-L1 to avoid T cell-mediated killing. (A) When PD-L1 binds to PD-1 expressed on the surface of T cells, T cells become inactivated through the recruitment of SHP1/2 which subsequently inhibits TCR and CD28 co-stimulatory signaling by preventing the phosphorylation of ZAP70 and PI3K, leading to T cell anergy or apoptosis and ultimately immune evasion. (B) Monoclonal antibodies targeting the PD-1/PD-L1 signaling axis have been developed to restore immune-mediated eradication of the tumor. PD-1/PD-L1 blockade allows co-stimulatory signal transduction from the TCR and CD28 on T cells upon interaction with APCs or tumor cells. TCR binding to the tumor-associated antigen (TAA) in the MHC complex leads to the phosphorylation of ZAP70, which then phosphorylates P38 and LAT resulting in activation of calcium-dependent and MAPK pathways. Simultaneously, CD80 binding to CD28 phosphorylates PI3K which activates PIP3 leading to AKT-mTOR pathway activation. These signaling pathways promote T cell activation, cytokine production and pro-survival factor expression stimulating anti-tumor immunity.

Automatic matches of the figure's words to Homo sapiens gene names (unchecked): APC, ZAP70, LCK, LAT, IL2, CD28, CD80
